Caption: Proposed biosynthetic pathway from THP to morphine in mammals. Morphine precursors and morphine were verified by HR-LC-MS as urinary metabolites of mice injected (i.p.) with biosynthetic precursors. The theoretical mass and chemical formula is shown for each detected metabolite.
Paper: Urinary excretion of morphine and biosynthetic precursors in mice. Nadja Grobe, et al. Proc Natl Acad Sci U S A. 2010 May 4;107(18):8147-8152. PMC2889579, F6
Pathway figure: Proposed biosynthetic pathway from THP to morphine in mammals
